Ortholog: serine-protein kinase ATM
KEGG ortholog K04728
Symbol: ATM, TEL1
EC: 2.7.11.1

## Pathways
* Platinum drug resistance (map01524)
* Homologous recombination (map03440)
* NF-kappa B signaling pathway (map04064)
* FoxO signaling pathway (map04068)
* Cell cycle (map04110)
* p53 signaling pathway (map04115)
* Apoptosis (map04210)
* Apoptosis - fly (map04214)
* Cellular senescence (map04218)
* Shigellosis (map05131)
* Human papillomavirus infection (map05165)
* Human T-cell leukemia virus 1 infection (map05166)
* Human immunodeficiency virus 1 infection (map05170)
* Transcriptional misregulation in cancer (map05202)
* MicroRNAs in cancer (map05206)

## Diseases
* Chronic lymphocytic leukemia (H00005)
* Ataxia telangiectasia (H00064)
* Immunodeficiency associated with DNA repair defects (H00094)

## Functional classification
* KEGG Orthology (KO) > Brite Hierarchies > Protein families: metabolism > Protein kinases
* KEGG Orthology (KO) > Brite Hierarchies > Protein families: genetic information processing > DNA replication proteins
* KEGG Orthology (KO) > Brite Hierarchies > Protein families: genetic information processing > Chromosome and associated proteins
* KEGG Orthology (KO) > Brite Hierarchies > Protein families: genetic information processing > DNA repair and recombination proteins
* Enzymes > 2. Transferases > 2.7  Transferring phosphorus-containing groups > 2.7.11  Protein-serine/threonine kinases > 2.7.11.1  non-specific serine/threonine protein kinase
* Protein kinases > Serine/threonine kinases: Other > PIKK family [OT]
* DNA replication proteins > Eukaryotic type > DNA Replication Termination Factors > Other termination factors
* Chromosome and associated proteins > Eukaryotic type > Meiosis-specific proteins > DSB formation-related proteins
* DNA repair and recombination proteins > Eukaryotic type > Check point factors > Other check point factors

## Genes in model organisms
* Homo sapiens (human): ATM
* Mus musculus (house mouse): Atm
* Drosophila melanogaster (fruit fly): tefu
* Caenorhabditis elegans (nematode): atm-1
* Saccharomyces cerevisiae (budding yeast): TEL1
* Arabidopsis thaliana (thale cress): ATM
* Rattus norvegicus (rat): Atm
* Danio rerio (zebrafish): atm
* Schizosaccharomyces pombe (fission yeast): tel1
* Oryza sativa japonica (Japanese rice): 4326151

## References
* Savitsky K et al. The complete sequence of the coding region of the ATM gene reveals similarity to cell cycle regulators in different species. Hum Mol Genet 4:2025-32 (1995) PMID:8589678
* Sun Y et al. DNA damage-induced acetylation of lysine 3016 of ATM activates ATM kinase activity. Mol Cell Biol 27:8502-9 (2007) doi:10.1128/MCB.01382-07
